Curated chemical-gene interactions, Comparative Toxicogenomics Database (part 5 of 8)
Organism: Mus musculus

- [lard co-treated with the compound co-treated with Dietary Sucrose co-treated with Fructose co-treated with Glucose co-treated with Glyphosate] results in decreased expression of KRT17 mRNA (PMID 37567420)
- [lard co-treated with the compound co-treated with Dietary Sucrose co-treated with Fructose co-treated with Glucose] results in increased expression of KRT17 mRNA (PMID 37567420)
- [lard co-treated with the compound co-treated with Dietary Sucrose co-treated with Fructose co-treated with Glucose co-treated with 2,4-Dichlorophenoxyacetic Acid] results in decreased expression of KRT20 mRNA (PMID 37567420)
- [lard co-treated with the compound co-treated with Dietary Sucrose co-treated with Fructose co-treated with Glucose] results in increased expression of KRT20 mRNA (PMID 37567420)
- [lard co-treated with the compound co-treated with Dietary Sucrose co-treated with Fructose co-treated with Glucose] results in increased expression of KRT5 mRNA (PMID 37567420)
- [lard co-treated with the compound co-treated with Dietary Sucrose co-treated with Fructose co-treated with Glucose] results in increased expression of KYNU mRNA (PMID 37567420)
- [lard co-treated with the compound co-treated with Dietary Sucrose co-treated with Fructose co-treated with Glucose co-treated with 2,4-Dichlorophenoxyacetic Acid] results in increased expression of LAX1 mRNA (PMID 37567420)
- [lard co-treated with the compound co-treated with Dietary Sucrose co-treated with Fructose co-treated with Glucose co-treated with 2,4-Dichlorophenoxyacetic Acid] results in decreased expression of LCA5L mRNA (PMID 37567420)
- [lard co-treated with the compound co-treated with Dietary Sucrose co-treated with Fructose co-treated with Glucose] results in increased expression of LCN2 mRNA (PMID 37567420)
- [lard co-treated with the compound co-treated with Dietary Sucrose co-treated with Fructose co-treated with Glucose] results in increased expression of LEP mRNA (PMID 37567420)
- [lard co-treated with the compound co-treated with Dietary Sucrose co-treated with Fructose co-treated with Glucose co-treated with Glyphosate] results in increased expression of LGALS3BP mRNA (PMID 37567420)
- [Dietary Fats co-treated with the compound] results in decreased expression of LGR6 protein (PMID 34601004)
- [Dietary Fats co-treated with the compound] results in increased expression of LGR6 mRNA (PMID 34601004)
- [lard co-treated with the compound co-treated with Dietary Sucrose co-treated with Fructose co-treated with Glucose co-treated with 2,4-Dichlorophenoxyacetic Acid] results in decreased expression of LIN7B mRNA (PMID 37567420)
- [lard co-treated with the compound co-treated with Dietary Sucrose co-treated with Fructose co-treated with Glucose] results in decreased expression of LIPO2 mRNA (PMID 37567420)
- [lard co-treated with the compound co-treated with Dietary Sucrose co-treated with Fructose co-treated with Glucose co-treated with 2,4-Dichlorophenoxyacetic Acid] results in decreased expression of LLCFC1 mRNA (PMID 37567420)
- [lard co-treated with the compound co-treated with Dietary Sucrose co-treated with Fructose co-treated with Glucose] results in increased expression of LLCFC1 mRNA (PMID 37567420)
- [lard co-treated with the compound co-treated with Dietary Sucrose co-treated with Fructose co-treated with Glucose co-treated with Herbicides] results in decreased expression of LMOD3 mRNA (PMID 37567420)
- [lard co-treated with the compound co-treated with Dietary Sucrose co-treated with Fructose co-treated with Glucose] results in decreased expression of LPL mRNA (PMID 37567420)
- [lard co-treated with the compound co-treated with Dietary Sucrose co-treated with Fructose co-treated with Glucose co-treated with 2,4-Dichlorophenoxyacetic Acid] results in decreased expression of LRCH4 mRNA (PMID 37567420)
- [lard co-treated with the compound co-treated with Dietary Sucrose co-treated with Fructose co-treated with Glucose] results in increased expression of LRRC26 mRNA (PMID 37567420)
- [lard co-treated with the compound co-treated with Dietary Sucrose co-treated with Fructose co-treated with Glucose] results in increased expression of LRRC3B mRNA (PMID 37567420)
- [lard co-treated with the compound co-treated with Dietary Sucrose co-treated with Fructose co-treated with Glucose] results in increased expression of LRRN2 mRNA (PMID 37567420)
- [lard co-treated with the compound co-treated with Dietary Sucrose co-treated with Fructose co-treated with Glucose co-treated with 2,4-Dichlorophenoxyacetic Acid] results in decreased expression of LRRTM1 mRNA (PMID 37567420)
- [lard co-treated with the compound co-treated with Dietary Sucrose co-treated with Fructose co-treated with Glucose co-treated with Glyphosate] results in increased expression of LST1 mRNA (PMID 37567420)
- [lard co-treated with the compound co-treated with Dietary Sucrose co-treated with Fructose co-treated with Glucose] results in decreased expression of LY6F mRNA (PMID 37567420)
- [lard co-treated with the compound co-treated with Dietary Sucrose co-treated with Fructose co-treated with Glucose] results in increased expression of MALL mRNA (PMID 37567420)
- [lard co-treated with the compound co-treated with Dietary Sucrose co-treated with Fructose co-treated with Glucose co-treated with 2,4-Dichlorophenoxyacetic Acid] results in decreased expression of MAOB mRNA (PMID 37567420)
- [lard co-treated with the compound co-treated with Dietary Sucrose co-treated with Fructose co-treated with Glucose] results in increased expression of MAOB mRNA (PMID 37567420)
- [the compound co-treated with Sodium Cholate] results in increased phosphorylation of MAPK1 protein (PMID 27394961)
- MET gene mutant form inhibits the reaction [[the compound co-treated with Sodium Cholate] results in increased phosphorylation of MAPK1 protein] (PMID 27394961)
- [the compound co-treated with Sodium Cholate] results in increased phosphorylation of MAPK3 protein (PMID 27394961)
- MET gene mutant form inhibits the reaction [[the compound co-treated with Sodium Cholate] results in increased phosphorylation of MAPK3 protein] (PMID 27394961)
- [lard co-treated with the compound co-treated with Dietary Sucrose co-treated with Fructose co-treated with Glucose co-treated with Glyphosate] results in decreased expression of MATR3-PS2 mRNA (PMID 37567420)
- [lard co-treated with the compound co-treated with Dietary Sucrose co-treated with Fructose co-treated with Glucose] results in increased expression of MCUB mRNA (PMID 37567420)
- [lard co-treated with the compound co-treated with Dietary Sucrose co-treated with Fructose co-treated with Glucose] results in increased expression of MEIG1 mRNA (PMID 37567420)
- [lard co-treated with the compound co-treated with Dietary Sucrose co-treated with Fructose co-treated with Glucose] results in increased expression of MEIOB mRNA (PMID 37567420)
- [lard co-treated with the compound co-treated with Dietary Sucrose co-treated with Fructose co-treated with Glucose] results in increased expression of MESP2 mRNA (PMID 37567420)
- MET gene mutant form affects the susceptibility to [the compound co-treated with Sodium Cholate] (PMID 27394961)
- MET gene mutant form inhibits the reaction [[the compound co-treated with Sodium Cholate] results in decreased expression of TRP53 protein] (PMID 27394961)
- MET gene mutant form inhibits the reaction [[the compound co-treated with Sodium Cholate] results in increased expression of NFE2L2 protein] (PMID 27394961)
- MET gene mutant form inhibits the reaction [[the compound co-treated with Sodium Cholate] results in increased expression of NR1I3 protein] (PMID 27394961)
- MET gene mutant form inhibits the reaction [[the compound co-treated with Sodium Cholate] results in increased expression of RARA protein] (PMID 27394961)
- MET gene mutant form promotes the reaction [[the compound co-treated with Sodium Cholate] results in decreased expression of PPARA protein] (PMID 27394961)
- MET gene mutant form promotes the reaction [[the compound co-treated with Sodium Cholate] results in increased abundance of Triglycerides] (PMID 27394961)
- MET gene mutant form promotes the reaction [[the compound co-treated with Sodium Cholate] results in increased cleavage of SREBF1 protein] (PMID 27394961)
- MET gene mutant form promotes the reaction [[the compound co-treated with Sodium Cholate] results in increased expression of NR1H3 protein] (PMID 27394961)
- MET gene mutant form promotes the reaction [[the compound co-treated with Sodium Cholate] results in increased oxidation of Glutathione] (PMID 27394961)
- MET gene mutant form promotes the reaction [[[the compound co-treated with Sodium Cholate] results in increased oxidation of Lipids] which results in increased abundance of Thiobarbituric Acid Reactive Substances] (PMID 27394961)
- MET gene mutant form promotes the reaction [[the compound co-treated with Sodium Cholate] results in increased secretion of Bile Acids and Salts] (PMID 27394961)
- MET gene mutant form promotes the reaction [[the compound co-treated with Sodium Cholate] results in increased uptake of and results in increased oxidation of Lipids] (PMID 27394961)
- [lard co-treated with the compound co-treated with Dietary Sucrose co-treated with Fructose co-treated with Glucose co-treated with Glyphosate] results in increased expression of MFAP4 mRNA (PMID 37567420)
- [lard co-treated with the compound co-treated with Dietary Sucrose co-treated with Fructose co-treated with Glucose] results in increased expression of MFAP5 mRNA (PMID 37567420)
- [lard co-treated with the compound co-treated with Dietary Sucrose co-treated with Fructose co-treated with Glucose] results in decreased expression of MFSD2A mRNA (PMID 37567420)
- [lard co-treated with the compound co-treated with Dietary Sucrose co-treated with Fructose co-treated with Glucose] results in decreased expression of MIAT mRNA (PMID 37567420)
- [lard co-treated with the compound co-treated with Dietary Sucrose co-treated with Fructose co-treated with Glucose co-treated with Glyphosate] results in decreased expression of MID1-PS1 mRNA (PMID 37567420)
- [lard co-treated with the compound co-treated with Dietary Sucrose co-treated with Fructose co-treated with Glucose] results in increased expression of MID1-PS1 mRNA (PMID 37567420)
- [lard co-treated with the compound co-treated with Dietary Sucrose co-treated with Fructose co-treated with Glucose] results in increased expression of MIR124-2HG mRNA (PMID 37567420)
- [lard co-treated with the compound co-treated with Dietary Sucrose co-treated with Fructose co-treated with Glucose co-treated with Glyphosate] results in increased expression of MIR1945 mRNA (PMID 37567420)
- [lard co-treated with the compound co-treated with Dietary Sucrose co-treated with Fructose co-treated with Glucose] results in decreased expression of MIR6362 mRNA (PMID 37567420)
- [lard co-treated with the compound co-treated with Dietary Sucrose co-treated with Fructose co-treated with Glucose co-treated with 2,4-Dichlorophenoxyacetic Acid] results in decreased expression of MIR6407 mRNA (PMID 37567420)
- [lard co-treated with the compound co-treated with Dietary Sucrose co-treated with Fructose co-treated with Glucose co-treated with Herbicides] results in decreased expression of MIR7016 mRNA (PMID 37567420)
- [lard co-treated with the compound co-treated with Dietary Sucrose co-treated with Fructose co-treated with Glucose co-treated with 2,4-Dichlorophenoxyacetic Acid] results in decreased expression of MIR7085 mRNA (PMID 37567420)
- [lard co-treated with the compound co-treated with Dietary Sucrose co-treated with Fructose co-treated with Glucose co-treated with 2,4-Dichlorophenoxyacetic Acid] results in decreased expression of MIR7659 mRNA (PMID 37567420)
- [lard co-treated with the compound co-treated with Dietary Sucrose co-treated with Fructose co-treated with Glucose] results in decreased expression of MIR8120 mRNA (PMID 37567420)
- [lard co-treated with the compound co-treated with Dietary Sucrose co-treated with Fructose co-treated with Glucose] results in increased expression of MIR99A mRNA (PMID 37567420)
- [lard co-treated with the compound co-treated with Dietary Sucrose co-treated with Fructose co-treated with Glucose co-treated with Glyphosate] results in increased expression of MKI67 mRNA (PMID 37567420)
- [lard co-treated with the compound co-treated with Dietary Sucrose co-treated with Fructose co-treated with Glucose] results in increased expression of MMP12 mRNA (PMID 37567420)
- [lard co-treated with the compound co-treated with Dietary Sucrose co-treated with Fructose co-treated with Glucose] results in increased expression of MMP19 mRNA (PMID 37567420)
- [lard co-treated with the compound co-treated with Dietary Sucrose co-treated with Fructose co-treated with Glucose co-treated with Glyphosate] results in increased expression of MMP25 mRNA (PMID 37567420)
- [lard co-treated with the compound co-treated with Dietary Sucrose co-treated with Fructose co-treated with Glucose] results in increased expression of MMP7 mRNA (PMID 37567420)
- [Dietary Fats co-treated with the compound] results in increased expression of MMP9 mRNA (PMID 20835264)
- [Dietary Fats co-treated with the compound] results in increased expression of MMP9 protein (PMID 20835264)
- Simvastatin inhibits the reaction [[Dietary Fats co-treated with the compound] results in increased expression of MMP9 mRNA] (PMID 20835264)
- Simvastatin inhibits the reaction [[Dietary Fats co-treated with the compound] results in increased expression of MMP9 protein] (PMID 20835264)
- [lard co-treated with the compound co-treated with Dietary Sucrose co-treated with Fructose co-treated with Glucose] results in increased expression of MOGAT2 mRNA (PMID 37567420)
- [lard co-treated with the compound co-treated with Dietary Sucrose co-treated with Fructose co-treated with Glucose] results in decreased expression of MPV17L mRNA (PMID 37567420)
- [lard co-treated with the compound co-treated with Dietary Sucrose co-treated with Fructose co-treated with Glucose] results in increased expression of MRAP mRNA (PMID 37567420)
- [lard co-treated with the compound co-treated with Dietary Sucrose co-treated with Fructose co-treated with Glucose co-treated with Herbicides] results in decreased expression of MRO mRNA (PMID 37567420)
- [lard co-treated with the compound co-treated with Dietary Sucrose co-treated with Fructose co-treated with Glucose] results in decreased expression of MRO mRNA (PMID 37567420)
- [lard co-treated with the compound co-treated with Dietary Sucrose co-treated with Fructose co-treated with Glucose co-treated with Glyphosate] results in decreased expression of MS4A1 mRNA (PMID 37567420)
- [lard co-treated with the compound co-treated with Dietary Sucrose co-treated with Fructose co-treated with Glucose] results in increased expression of MS4A1 mRNA (PMID 37567420)
- [lard co-treated with the compound co-treated with Dietary Sucrose co-treated with Fructose co-treated with Glucose co-treated with Glyphosate] results in increased expression of MS4A4D mRNA (PMID 37567420)
- [lard co-treated with the compound co-treated with Dietary Sucrose co-treated with Fructose co-treated with Glucose co-treated with Glyphosate] results in increased expression of MS4A6C mRNA (PMID 37567420)
- [lard co-treated with the compound co-treated with Dietary Sucrose co-treated with Fructose co-treated with Glucose] results in increased expression of MS4A6D mRNA (PMID 37567420)
- [lard co-treated with the compound co-treated with Dietary Sucrose co-treated with Fructose co-treated with Glucose] results in decreased expression of MSH4 mRNA (PMID 37567420)
- [lard co-treated with the compound co-treated with Dietary Sucrose co-treated with Fructose co-treated with Glucose co-treated with Glyphosate] results in increased expression of MSR1 mRNA (PMID 37567420)
- [lard co-treated with the compound co-treated with Dietary Sucrose co-treated with Fructose co-treated with Glucose co-treated with 2,4-Dichlorophenoxyacetic Acid] results in increased expression of MTHFD2 mRNA (PMID 37567420)
- [lard co-treated with the compound co-treated with Dietary Sucrose co-treated with Fructose co-treated with Glucose] results in decreased expression of MUC16 mRNA (PMID 37567420)
- [lard co-treated with the compound co-treated with Dietary Sucrose co-treated with Fructose co-treated with Glucose co-treated with Herbicides] results in increased expression of MUC19 mRNA (PMID 37567420)
- [lard co-treated with the compound co-treated with Dietary Sucrose co-treated with Fructose co-treated with Glucose] results in increased expression of MUCL2 mRNA (PMID 37567420)
- [lard co-treated with the compound co-treated with Dietary Sucrose co-treated with Fructose co-treated with Glucose co-treated with Glyphosate] results in increased expression of MX1 mRNA (PMID 37567420)
- [lard co-treated with the compound co-treated with Dietary Sucrose co-treated with Fructose co-treated with Glucose co-treated with Glyphosate] results in increased expression of MX2 mRNA (PMID 37567420)
- [lard co-treated with the compound co-treated with Dietary Sucrose co-treated with Fructose co-treated with Glucose] results in decreased expression of MYH1 mRNA (PMID 37567420)
- [lard co-treated with the compound co-treated with Dietary Sucrose co-treated with Fructose co-treated with Glucose] results in increased expression of MYH15 mRNA (PMID 37567420)
- [lard co-treated with the compound co-treated with Dietary Sucrose co-treated with Fructose co-treated with Glucose] results in decreased expression of MYO5A mRNA (PMID 37567420)
- [lard co-treated with the compound co-treated with Dietary Sucrose co-treated with Fructose co-treated with Glucose] results in decreased expression of MYOM3 mRNA (PMID 37567420)
- [lard co-treated with the compound co-treated with Dietary Sucrose co-treated with Fructose co-treated with Glucose co-treated with Herbicides] results in increased expression of NAIP3-PS1 mRNA (PMID 37567420)
- [lard co-treated with the compound co-treated with Dietary Sucrose co-treated with Fructose co-treated with Glucose] results in decreased expression of NALCN mRNA (PMID 37567420)
- [lard co-treated with the compound co-treated with Dietary Sucrose co-treated with Fructose co-treated with Glucose co-treated with 2,4-Dichlorophenoxyacetic Acid] results in decreased expression of NANP mRNA (PMID 37567420)
- [lard co-treated with the compound co-treated with Dietary Sucrose co-treated with Fructose co-treated with Glucose co-treated with Glyphosate] results in increased expression of NCAPG mRNA (PMID 37567420)
- [lard co-treated with the compound co-treated with Dietary Sucrose co-treated with Fructose co-treated with Glucose co-treated with Glyphosate] results in increased expression of NCF1 mRNA (PMID 37567420)
- [lard co-treated with the compound co-treated with Dietary Sucrose co-treated with Fructose co-treated with Glucose] results in increased expression of NCF4 mRNA (PMID 37567420)
- [lard co-treated with the compound co-treated with Dietary Sucrose co-treated with Fructose co-treated with Glucose co-treated with Glyphosate] results in increased expression of NCR1 mRNA (PMID 37567420)
- [lard co-treated with the compound co-treated with Dietary Sucrose co-treated with Fructose co-treated with Glucose] results in decreased expression of NEK2 mRNA (PMID 37567420)
- [lard co-treated with the compound co-treated with Dietary Sucrose co-treated with Fructose co-treated with Glucose co-treated with Glyphosate] results in increased expression of NFE2 mRNA (PMID 37567420)
- [the compound co-treated with Sodium Cholate] results in increased expression of NFE2L2 protein (PMID 27394961)
- [lard co-treated with the compound co-treated with Dietary Sucrose co-treated with Fructose co-treated with Glucose co-treated with Glyphosate] results in increased expression of NFKBID mRNA (PMID 37567420)
- [lard co-treated with the compound co-treated with Dietary Sucrose co-treated with Fructose co-treated with Glucose co-treated with Glyphosate] results in increased expression of NKG7 mRNA (PMID 37567420)
- [lard co-treated with the compound co-treated with Dietary Sucrose co-treated with Fructose co-treated with Glucose co-treated with Herbicides] results in increased expression of NKPD1 mRNA (PMID 37567420)
- [lard co-treated with the compound co-treated with Dietary Sucrose co-treated with Fructose co-treated with Glucose co-treated with Glyphosate] results in increased expression of NLRC5 mRNA (PMID 37567420)
- [lard co-treated with the compound co-treated with Dietary Sucrose co-treated with Fructose co-treated with Glucose] results in decreased expression of NLRP4F mRNA (PMID 37567420)
- [lard co-treated with the compound co-treated with Dietary Sucrose co-treated with Fructose co-treated with Glucose co-treated with 2,4-Dichlorophenoxyacetic Acid] results in decreased expression of NOBOX mRNA (PMID 37567420)
- [lard co-treated with the compound co-treated with Dietary Sucrose co-treated with Fructose co-treated with Glucose co-treated with Herbicides] results in decreased expression of NOG mRNA (PMID 37567420)
- [Plant Extracts co-treated with the compound co-treated with Dietary Fats] affects the expression of NOS2 mRNA (PMID 32923658)
- [lard co-treated with the compound co-treated with Dietary Sucrose co-treated with Fructose co-treated with Glucose] results in decreased expression of NPY mRNA (PMID 37567420)
- [lard co-treated with the compound co-treated with Dietary Sucrose co-treated with Fructose co-treated with Glucose] results in increased expression of NPY6R mRNA (PMID 37567420)
- [the compound co-treated with Sodium Cholate] results in increased expression of NR1H3 protein (PMID 27394961)
- NR1I2 protein results in decreased susceptibility to the compound metabolite (PMID 15671183)
- [the compound co-treated with Sodium Cholate] results in increased expression of NR1I3 protein (PMID 27394961)
- [lard co-treated with the compound co-treated with Dietary Sucrose co-treated with Fructose co-treated with Glucose co-treated with 2,4-Dichlorophenoxyacetic Acid] results in increased expression of NRG1 mRNA (PMID 37567420)
- [lard co-treated with the compound co-treated with Dietary Sucrose co-treated with Fructose co-treated with Glucose co-treated with Herbicides] results in decreased expression of NRON mRNA (PMID 37567420)
- [lard co-treated with the compound co-treated with Dietary Sucrose co-treated with Fructose co-treated with Glucose co-treated with 2,4-Dichlorophenoxyacetic Acid] results in increased expression of NT5C1A mRNA (PMID 37567420)
- [lard co-treated with the compound co-treated with Dietary Sucrose co-treated with Fructose co-treated with Glucose] results in decreased expression of NT5DC2 mRNA (PMID 37567420)
- [lard co-treated with the compound co-treated with Dietary Sucrose co-treated with Fructose co-treated with Glucose co-treated with 2,4-Dichlorophenoxyacetic Acid] results in increased expression of NTM mRNA (PMID 37567420)
- [lard co-treated with the compound co-treated with Dietary Sucrose co-treated with Fructose co-treated with Glucose] results in decreased expression of NTM mRNA (PMID 37567420)
- [lard co-treated with the compound co-treated with Dietary Sucrose co-treated with Fructose co-treated with Glucose] results in decreased expression of NUDT8 mRNA (PMID 37567420)
- [lard co-treated with the compound co-treated with Dietary Sucrose co-treated with Fructose co-treated with Glucose co-treated with Glyphosate] results in increased expression of NUF2 mRNA (PMID 37567420)
- [lard co-treated with the compound co-treated with Dietary Sucrose co-treated with Fructose co-treated with Glucose] results in increased expression of NXNL1 mRNA (PMID 37567420)
- [lard co-treated with the compound co-treated with Dietary Sucrose co-treated with Fructose co-treated with Glucose] results in decreased expression of NXPE3 mRNA (PMID 37567420)
- [lard co-treated with the compound co-treated with Dietary Sucrose co-treated with Fructose co-treated with Glucose co-treated with 2,4-Dichlorophenoxyacetic Acid] results in decreased expression of NXPH4 mRNA (PMID 37567420)
- [lard co-treated with the compound co-treated with Dietary Sucrose co-treated with Fructose co-treated with Glucose co-treated with Glyphosate] results in increased expression of OAS1A mRNA (PMID 37567420)
- [lard co-treated with the compound co-treated with Dietary Sucrose co-treated with Fructose co-treated with Glucose] results in increased expression of OAS1G mRNA (PMID 37567420)
- [lard co-treated with the compound co-treated with Dietary Sucrose co-treated with Fructose co-treated with Glucose] results in increased expression of OAS2 mRNA (PMID 37567420)
- [lard co-treated with the compound co-treated with Dietary Sucrose co-treated with Fructose co-treated with Glucose co-treated with Glyphosate] results in increased expression of OASL1 mRNA (PMID 37567420)
- [lard co-treated with the compound co-treated with Dietary Sucrose co-treated with Fructose co-treated with Glucose co-treated with Glyphosate] results in decreased expression of OBSCN mRNA (PMID 37567420)
- [lard co-treated with the compound co-treated with Dietary Sucrose co-treated with Fructose co-treated with Glucose] results in increased expression of OBSCN mRNA (PMID 37567420)
- [lard co-treated with the compound co-treated with Dietary Sucrose co-treated with Fructose co-treated with Glucose] results in decreased expression of OLFML1 mRNA (PMID 37567420)
- [lard co-treated with the compound co-treated with Dietary Sucrose co-treated with Fructose co-treated with Glucose co-treated with 2,4-Dichlorophenoxyacetic Acid] results in decreased expression of OR2Y1F mRNA (PMID 37567420)
- [lard co-treated with the compound co-treated with Dietary Sucrose co-treated with Fructose co-treated with Glucose] results in increased expression of OTOP1 mRNA (PMID 37567420)
- [lard co-treated with the compound co-treated with Dietary Sucrose co-treated with Fructose co-treated with Glucose] results in increased expression of OVOL3 mRNA (PMID 37567420)
- [lard co-treated with the compound co-treated with Dietary Sucrose co-treated with Fructose co-treated with Glucose] results in decreased expression of P2RX2 mRNA (PMID 37567420)
- [lard co-treated with the compound co-treated with Dietary Sucrose co-treated with Fructose co-treated with Glucose] results in increased expression of P2RY10 mRNA (PMID 37567420)
- [lard co-treated with the compound co-treated with Dietary Sucrose co-treated with Fructose co-treated with Glucose] results in decreased expression of PABPC1L mRNA (PMID 37567420)
- [lard co-treated with the compound co-treated with Dietary Sucrose co-treated with Fructose co-treated with Glucose] results in increased expression of PAPPA2 mRNA (PMID 37567420)
- [lard co-treated with the compound co-treated with Dietary Sucrose co-treated with Fructose co-treated with Glucose co-treated with Glyphosate] results in increased expression of PARP14 mRNA (PMID 37567420)
- [lard co-treated with the compound co-treated with Dietary Sucrose co-treated with Fructose co-treated with Glucose] results in increased expression of PAX5 mRNA (PMID 37567420)
- [lard co-treated with the compound co-treated with Dietary Sucrose co-treated with Fructose co-treated with Glucose co-treated with Glyphosate] results in decreased expression of PAX6 mRNA (PMID 37567420)
- [lard co-treated with the compound co-treated with Dietary Sucrose co-treated with Fructose co-treated with Glucose co-treated with Glyphosate] results in increased expression of PBK mRNA (PMID 37567420)
- [lard co-treated with the compound co-treated with Dietary Sucrose co-treated with Fructose co-treated with Glucose] results in increased expression of PBX4 mRNA (PMID 37567420)
- [lard co-treated with the compound co-treated with Dietary Sucrose co-treated with Fructose co-treated with Glucose co-treated with 2,4-Dichlorophenoxyacetic Acid] results in increased expression of PCDH10 mRNA (PMID 37567420)
- [lard co-treated with the compound co-treated with Dietary Sucrose co-treated with Fructose co-treated with Glucose co-treated with 2,4-Dichlorophenoxyacetic Acid] results in decreased expression of PCDHGA8 mRNA (PMID 37567420)
- [the compound co-treated with Dietary Fats] results in decreased expression of PCK1 mRNA (PMID 32923658)
- [lard co-treated with the compound co-treated with Dietary Sucrose co-treated with Fructose co-treated with Glucose co-treated with 2,4-Dichlorophenoxyacetic Acid] results in decreased expression of PCSK2 mRNA (PMID 37567420)

Compound: Cholesterol, Dietary (MeSH D002791)
